Organism: Aggregatibacter actinomycetemcomitans (Actinobacillus actinomycetemcomitans) (Haemophilus actinomycetemcomitans)

Member: Serine hydroxymethyltransferase, gene glyA, UniProt P34894, EC 2.1.2.1
  (6R)-5,10-methylene-5,6,7,8-tetrahydrofolate + glycine + H2O = (6S)-5,6,7,8-tetrahydrofolate + L-serine [RHEA:15481]
  Cofactors: pyridoxal 5'-phosphate
  Location: Cytoplasm
  Evidence for the pathway: by sequence model

Pathway: tetrahydrofolate interconversion (one-carbon metabolism) in Aggregatibacter actinomycetemcomitans (Actinobacillus actinomycetemcomitans) (Haemophilus actinomycetemcomitans).
